Regulator: MUTYH
Type: protein
Organism: Homo sapiens
Identifier: Q9UIF7
Protein name: Adenine DNA glycosylase

Targets:
- MUTYH up-regulates Base-excision_repair (phenotype) (indirect). PMID 23545420
- MUTYH up-regulates CHEK1 (indirect). PMID 21615992
- MUTYH up-regulates ATR by binding. PMID 21615992
- MUTYH up-regulates TOPBP1 by binding. PMID 21615992